MNXR173868: (+)-linalool,NADH:oxygen oxidoreductase (8-hydroxylating)

Reaction: NADH + (S)-linalool + H(+) + O2 = (6E)-8-hydroxylinalool + NAD(+) + H2O
Mass and charge balanced.
EC numbers: 1.14.13.151 (Transferred entry: 1.14.14.84)

The same reaction in each source database:
- ModelSEED rxn16760 ((+)-linalool,NADH:oxygen oxidoreductase (8-hydroxylating); R09922): NADH + O2 + H+ + (+)-Linalool = H2O + NAD + (E)-3,7-Dimethylocta-1,6-diene-3,8-diol
